# D-cysteine desulfhydrase
KEGG ortholog K05396
Symbol: dcyD
EC: 4.4.1.15

Reactions catalysed
  D-Cysteine + H2O <=> Hydrogen sulfide + Ammonia + Pyruvate (R01874)

Pathways
  Cysteine and methionine metabolism (map00270)
  D-Amino acid metabolism (map00470)
  Metabolic pathways (map01100)

Functional classification
  Enzymes > 4. Lyases > 4.4  Carbon-sulfur lyases > 4.4.1  Carbon-sulfur lyases (only sub-subclass identified to date) > 4.4.1.15  D-cysteine desulfhydrase

Genes in model organisms
  Arabidopsis thaliana (thale cress): D-CDES, AT3G26115
  Escherichia coli K-12 MG1655: dcyD
  Oryza sativa japonica (Japanese rice): DCD1, 9270375

Cross-references
  COG: COG2515
  GO: 0019148

References
  Riemenschneider A et al. Isolation and characterization of a D-cysteine desulfhydrase protein from Arabidopsis thaliana. FEBS J 272:1291-304 (2005) doi:10.1111/j.1742-4658.2005.04567.x
